KIF23: pathway-derived functional interactions
Reactome functional interaction network. Organism: Homo sapiens.

KIF23 acts on [activation] RHOA.
KIF23 is acted on by [activation] AURKB, BIRC5, CDCA8, INCENP.
KIF23 is acted on by [catalysis] PLK1.
KIF23 is functionally linked, without direction, to [same complex, shared input] ACTR10, ACTR1A, ARCN1, CAPZA1, CAPZA2, CAPZA3, CAPZB, COPA, COPB1, COPB2, COPE, COPG1, COPG2, COPZ1, COPZ2, DCTN1, DCTN2, DCTN3, DCTN4, DCTN5, DCTN6, KDELR1, KDELR2, KDELR3, RAB1B, RACGAP1, SEC22B, SURF4, TMED10, TMED2, TMED3, TMED7, TMED9.
KIF23 is functionally linked, without direction, to [shared input] ACTR1B, BNIP1, DYNC1H1, DYNC1I1, DYNC1I2, DYNC1LI1, DYNC1LI2, DYNLL1, DYNLL2, HLA-DPA1, HLA-DPB1, HLA-DQA1, HLA-DQA2, HLA-DQB1, HLA-DQB2, HLA-DRA, HLA-DRB1, HLA-DRB3, HLA-DRB4, HLA-DRB5, NBAS, OSBPL1A, RAB7A, RILP, RINT1, SPTBN2, STX18, USE1, ZW10.